Organism: Escherichia coli K-12 MG1655
General function: Involved in efflux transmembrane transporter activity
Specific function: Specific function unknown

Metabolites:
Hydrogen ion; L-Valine

References:
PMID 9278503, PMID 16738553, PMID 7730261, PMID 9205837

Protein: Uncharacterized protein ygaH (ygaH, b2683, UniProt P43667)